HIF-1 signalling pathway is enriched in proteins containing labile disulfide bonds
Identification of allosteric disulfides from labile bonds in X-ray structures. Aster E. Pijning, et al. R Soc Open Sci. 2018 Feb;5(2):171058. PMC5830721, F5

The HIF-1 signalling pathway is enriched in proteins containing labile disulfide bonds. The proteins containing labile disulfide bonds are shown in orange. Grey indicates that no X-ray structures are available of this protein. RTK: epidermal growth factor receptor/erb-b2 receptor tyrosine kinase. MEK: mitogen-activated protein kinase ½. ERK: mitogen-activated protein kinase 1/3. MNK: MAP kinase interacting kinase ½. STAT3: signal transducer and activator of transcription 3. 4E-BP1: eukaryotic translation initiation factor 4E-binding protein. eIf4E: eukaryotic translation initiation factor 4E. p70S6 K: ribosomal protein S6 kinase. Rps6: ribosomal protein S6. VHL: Von Hipper Lindau tumor suppressor. RBX1: ring box 1. CUL2: cullin 2. PI3 k: phosphoinositide-3-kinase. AKT: protein kinase B. mTOR: mechanistic target of rapamycin. ElonginC: transcription elongation factor B subunit 1. ElonginB: transcription elongation factor B subunit 2. PHD2: Egl-9 family hypoxia inducible factor 1. CamK: calcium/calmodium-dependent protein kinase. ep300: E1A-binding protein p300. PLCɣ: phospholipase C gamma. NOX: NADPH oxidase. Glut: solute carrier family 2 member 1. TIMP-1: TIMP metallopeptidase inhibitor 1. CD18: lymphotoxin beta receptor. EPO: erythropoietin. TF: transferrin. TFRC: transferrin receptor. VEGF: vascular endothelial growth factor. Flt-1: Fms-related tyrosine kinase 1. EGF: epidermal growth factor. TEK tyrosine Kinase: TIE-2, angiopoietin-1 receptor. EDN1: endothelin 1. NOS2/3: nitric oxide synthase 2/3. ANP: natriuretic peptide A. PDK-1: pyruvate dehydrogenase kinase 1. HK: hexokinase. PFKL: ATP-dependent 6-phosphofructokinase. GAPDH: glyceraldehyde-3-phosphate dehydrogenase. ALDOA: fructose-bisphosphate aldolase A. ENO1: enolase 1. PGK1: phosphoglycerate kinase 1. PFK2: 6-phosphofructo-2-kinase/fructose-2,6-biphosphatase 3. LDHA: l-lactate dehydrogenase A chain. Bcl-2: apoptosis regulator Bcl-2. p21/p27: cyclin-dependent kinase inhibitor 1.

Possible Homo sapiens genes, matched automatically to the figure's text: STAT3, TLR4, VHL, CUL2, FRK, TFRC, EIF4E, TEK, MTOR, ALDOA, KHK, LDHA, IL6, PDK1
Possible Mus musculus genes, matched automatically to the figure's text: Stat3, Vhl, Cul2, Frk, Tfrc, pk, Eif4e, Tek, Mtor, Hif1a, Aldoa, Khk, Hk, Ldha, Il6, Pdk1
